Organism: Homo sapiens
Type: enzyme
EC: 3.4.13.19
Location: Lipid-anchor; GPI-anchor; Membrane
General function: Involved in metalloexopeptidase activity
Specific function: Probable metalloprotease which hydrolyzes leukotriene D4 (LTD4) into leukotriene E4 (LTE4)
Domains: Peptidase_M19 (PF01244)

Associated metabolites:
Leukotriene E4

Gene Ontology:
Function: metalloexopeptidase activity; dipeptidyl-peptidase activity; dipeptidase activity; exopeptidase activity; hydrolase activity; catalytic activity; peptidase activity; peptidase activity, acting on l-amino acid peptides; metallopeptidase activity
Process: metabolic process; macromolecule metabolic process; protein metabolic process; proteolysis

References:
PMID 14702039, PMID 15489334, PMID 12975309, PMID 15616553, PMID 16335952

Protein: Dipeptidase 2 (gene DPEP2, UniProt Q9H4A9, HMDBP09150, locus 16q22.1)